Organism: Dinoroseobacter shibae (strain DSM 16493 / NCIMB 14021 / DFL 12)

Sub-pathway: deamido-NAD(+) from nicotinate D-ribonucleotide
Step 1 of 1: Probable nicotinate-nucleotide adenylyltransferase, gene nadD (Dshi_2203), UniProt A8LR16, EC 2.7.7.18
  nicotinate beta-D-ribonucleotide + ATP + H(+) = deamido-NAD(+) + diphosphate [RHEA:22860]
  Evidence for the pathway: by sequence model

Pathway: NAD(+) biosynthesis (cofactor biosynthesis) in Dinoroseobacter shibae (strain DSM 16493 / NCIMB 14021 / DFL 12).
